Synthesis and degradation of ketone bodies in Arabidopsis thaliana
Subsystem of OptFlux repository model AraGEM, a genome-scale metabolic model of Arabidopsis thaliana. It holds 6 reactions and 6 genes.

1. acetyl-CoA C-acyltransferase, putative / 3-ketoacyl-CoA thiolase, putative (R00238_m), EC 2.3.1.9
   2 Acetyl-CoA ⇌ CoA_m + Acetoacetyl-CoA  (mitochondrion)
   Genes: ACAT2 [AT5G48230]

2. acetyl-CoA C-acyltransferase, putative / 3-ketoacyl-CoA thiolase, putative (R00238_p), EC 2.3.1.9
   2 Acetyl-CoA ⇌ CoA + Acetoacetyl-CoA  (plastid)
   Genes: ACAT2 [AT5G48230]

3. acetyl-CoA C-acyltransferase, putative / 3-ketoacyl-CoA thiolase, putative (R00238_x), EC 2.3.1.9
   2 Acetyl-CoA ⇌ CoA_x + Acetoacetyl-CoA  (peroxisome)
   Genes: ACAT2 [AT5G48230]

4. hydroxymethylglutaryl-CoA lyase, putative / 3-hydroxy-3-methylglutarate-CoA lyase, putative / HMG-CoA lyase, putative (R01360_c), EC 4.1.3.4
   (S)-3-Hydroxy-3-methylglutaryl-CoA ⇌ Acetyl-CoA + Acetoacetate  (cytosol)
   Genes: AT2G26800

5. acetyl-CoA C-acyltransferase, putative / 3-ketoacyl-CoA thiolase, putative (R00238_c), EC 2.3.1.16, 2.3.1.9
   2 Acetyl-CoA ⇌ CoA_c + Acetoacetyl-CoA  (cytosol)
   Genes: PKT4 [AT1G04710] or PKT3 [AT2G33150] or ACAT2 [AT5G48230] or KAT5 [AT5G48880]

6. hydroxymethylglutaryl-CoA synthase / HMG-CoA synthase / 3-hydroxy-3-methylglutaryl coenzyme A synthase (R01978_c), EC 2.3.3.10
   (S)-3-Hydroxy-3-methylglutaryl-CoA + CoA_c ⇌ Acetyl-CoA + H2O_c + Acetoacetyl-CoA  (cytosol)
   Genes: HMGS [AT4G11820]